Reaction: ATP + L-Glutamate + Hydroxylamine <-> ADP + Phosphate + L-gamma-Glutamyl hydroxamate (SABIO-RK)

Bacillus caldolyticus: glutamate---ammonia ligase (EC 6.3.1.2).
  ATP + Hydroxylamine + L-Glutamate => Phosphate + L-gamma-Glutamyl hydroxamate + ADP; rate law Michaelis-Menten; pH 6.3, 70 °C; concentration(Hydroxylamine) 0 to 0.005 M, concentration(MnCl2) 0.01 M, concentration(ATP) 0.01 M, Km(Hydroxylamine) 0.0004 M, concentration(L-Glutamate) 0.05 M
  L-Glutamate + Hydroxylamine + ATP => Phosphate + L-gamma-Glutamyl hydroxamate + ADP; rate law Michaelis-Menten; pH 6.3, 70 °C; concentration(MnCl2) 0.01 M, concentration(L-Glutamate) 0 to 0.05 M, Km(L-Glutamate) 0.0022 M, concentration(ATP) 0.01 M, concentration(Hydroxylamine) 0.005 M
  ATP + L-Glutamate + Hydroxylamine => ADP + Phosphate + L-gamma-Glutamyl hydroxamate; rate law Michaelis-Menten; pH 6.3, 70 °C; concentration(MnCl2) 0.01 M, concentration(Hydroxylamine) 0.005 M, concentration(L-Glutamate) 0.05 M, Km(ATP) 0.00053 M, concentration(ATP) 0 to 0.01 M
  L-Glutamate + Hydroxylamine + ATP => Phosphate + L-gamma-Glutamyl hydroxamate + ADP; rate law Michaelis-Menten; pH 7.5, 70 °C; concentration(Magnesium chloride) 0.05 M, concentration(L-Glutamate) 0.05 M, concentration(ATP) 0.01 M, Km(Hydroxylamine) 0.0006 M, concentration(Hydroxylamine) 0 to 0.005 M
  L-Glutamate + ATP + Hydroxylamine => L-gamma-Glutamyl hydroxamate + Phosphate + ADP; rate law Michaelis-Menten; pH 7.5, 70 °C; concentration(Magnesium chloride) 0.05 M, concentration(Hydroxylamine) 0 to 0.005 M, Km(Hydroxylamine) 0.00056 M, concentration(L-Glutamate) 0.05 M, concentration(ATP) 0.01 M, specific enz. activity 0.0001233 ± 2.5e-05 mol s^-1 g^-1
  Hydroxylamine + L-Glutamate + ATP => Phosphate + L-gamma-Glutamyl hydroxamate + ADP; rate law Michaelis-Menten; pH 7.5, 70 °C; Km(ATP) 0.0007 M, concentration(Magnesium chloride) 0.05 M, concentration(L-Glutamate) 0.05 M, concentration(ATP) 0 to 0.01 M, concentration(Hydroxylamine) 0.005 M, specific enz. activity 0.0001233 ± 2.5e-05 mol s^-1 g^-1
  L-Glutamate + ATP + Hydroxylamine => Phosphate + L-gamma-Glutamyl hydroxamate + ADP; rate law Biphasic; pH 6.3, 70 °C; concentration(L-Glutamate) 0 to 0.05 M, concentration(MnCl2) 0.01 M, Km(L-Glutamate) 0.038 M, concentration(Hydroxylamine) 0.005 M, concentration(ATP) 0.01 M
  L-Glutamate + Hydroxylamine + ATP => L-gamma-Glutamyl hydroxamate + Phosphate + ADP; rate law Biphasic; pH 7.5, 70 °C; concentration(ATP) 0.01 M, concentration(L-Glutamate) 0 to 0.05 M, concentration(Magnesium chloride) 0.05 M, Km(L-Glutamate) 0.015 M, concentration(Hydroxylamine) 0.005 M
Bacillus caldolyticus: glutamate---ammonia ligase (EC 6.3.1.2). Source: Two glutamine synthetases from Bacillus caldolyticus, an extreme thermophile. Isolation, physicochemical and kinetic properties (PMID 6106022).
  L-Glutamate + ATP + Hydroxylamine => ADP + Phosphate + L-gamma-Glutamyl hydroxamate; activated by MnCl2; rate law Michaelis-Menten; pH 6.3, 70 °C; Km(Hydroxylamine) 0.00035 M, concentration(ATP) 0.01 M, concentration(Hydroxylamine) 0 to 0.005 M, concentration(L-Glutamate) 0.05 M, concentration(MnCl2) 0.01 M
  ATP + L-Glutamate + Hydroxylamine => L-gamma-Glutamyl hydroxamate + Phosphate + ADP; activated by MnCl2; rate law Michaelis-Menten; pH 6.3, 70 °C; concentration(MnCl2) 0.01 M, concentration(ATP) 0.01 M, concentration(L-Glutamate) 0 to 0.05 M, concentration(Hydroxylamine) 0.005 M, Km(L-Glutamate) 0.0031 M
  ATP + Hydroxylamine + L-Glutamate => Phosphate + ADP + L-gamma-Glutamyl hydroxamate; activated by MnCl2; rate law Michaelis-Menten; pH 6.3, 70 °C; concentration(L-Glutamate) 0.05 M, Km(ATP) 0.00048 M, concentration(MnCl2) 0.01 M, concentration(ATP) 0 to 0.01 M, concentration(Hydroxylamine) 0.005 M
  Hydroxylamine + L-Glutamate + ATP => ADP + L-gamma-Glutamyl hydroxamate + Phosphate; activated by Magnesium chloride; rate law Michaelis-Menten; pH 7.5, 70 °C; concentration(Magnesium chloride) 0.05 M, Km(L-Glutamate) 0.0055 M, concentration(ATP) 0.01 M, concentration(L-Glutamate) 0 to 0.05 M, concentration(Hydroxylamine) 0.005 M
  Hydroxylamine + ATP + L-Glutamate => ADP + L-gamma-Glutamyl hydroxamate + Phosphate; activated by Magnesium chloride; rate law Michaelis-Menten; pH 7.5, 70 °C; concentration(ATP) 0.01 M, Km(L-Glutamate) 0.016 M, concentration(Hydroxylamine) 0.005 M, specific enz. activity 0.0001233 ± 2.5e-05 mol s^-1 g^-1, concentration(Magnesium chloride) 0.05 M, concentration(L-Glutamate) 0 to 0.05 M
  L-Glutamate + Hydroxylamine + ATP => ADP + L-gamma-Glutamyl hydroxamate + Phosphate; activated by Magnesium chloride; rate law Michaelis-Menten; pH 7.5, 70 °C; concentration(Hydroxylamine) 0.005 M, concentration(ATP) 0 to 0.01 M, concentration(L-Glutamate) 0.05 M, concentration(Magnesium chloride) 0.05 M, Km(ATP) 0.0012 M
  Hydroxylamine + ATP + L-Glutamate => L-gamma-Glutamyl hydroxamate + Phosphate + ADP; activated by MnCl2; rate law Biphasic; pH 6.3, 70 °C; concentration(L-Glutamate) 0 to 0.05 M, concentration(Hydroxylamine) 0.005 M, Km(L-Glutamate) 0.046 M, concentration(ATP) 0.01 M, concentration(MnCl2) 0.01 M
  L-Glutamate + Hydroxylamine + ATP => Phosphate + ADP + L-gamma-Glutamyl hydroxamate; activated by Magnesium chloride; rate law Biphasic; pH 7.5, 70 °C; concentration(Magnesium chloride) 0.05 M, concentration(ATP) 0.01 M, concentration(Hydroxylamine) 0.005 M, concentration(L-Glutamate) 0 to 0.05 M, Km(L-Glutamate) 0.042 M
  L-Glutamate + ATP + Hydroxylamine => Phosphate + ADP + L-gamma-Glutamyl hydroxamate; activated by MnCl2
Medicago truncatula: glutamate---ammonia ligase (EC 6.3.1.2), O04998. Source: Post-translational regulation of cytosolic glutamine synthetase of Medicago truncatula (PMID 16831848).
  Hydroxylamine + L-Glutamate + ATP => L-gamma-Glutamyl hydroxamate + ADP + Phosphate; rate law Hill Cooperativity; recombinant; S_half(Hydroxylamine) 0.0012 M, Hill coefficient(Hydroxylamine) 1.9
  L-Glutamate + ATP + Hydroxylamine => Phosphate + ADP + L-gamma-Glutamyl hydroxamate; rate law Hill Cooperativity; recombinant; Hill coefficient(Hydroxylamine) 1.9, S_half(Hydroxylamine) 0.0012 M
Methylovorus mays: glutamate---methylamine ligase (EC 6.3.4.12), A9ZPH9. Source: Characterization of theanine-forming enzyme from Methylovorus mays no. 9 in respect to utilization of theanine production (PMID 17284842).
  Hydroxylamine + ATP + L-Glutamate => ADP + Phosphate + L-gamma-Glutamyl hydroxamate; cofactor Mg2+; rate law Michaelis-Menten; 30 °C; Km(Hydroxylamine) 0.0039 M, concentration(ATP) 0.0075 M, concentration(L-Glutamate) 0.05 M, concentration(Hydroxylamine) 0 to 0.015 M, concentration(unknown compound) 1.167e-06 M s^-1, concentration(Mg2+) 0.03 M